Relations between molecules in a Homo sapiens pathway from PathBank.
The pairs below are inferred automatically from reactions and complexes. Any citations are for those, not for the pair itself.

- ADCY2 changes the state of PRKAR1A, PRKAR1B, PRKAR2A, PRKAR2B [PMID 1677768, 2001286, 2114169, 3104109, 6328915, 7589461 and 23 more].
- GNAS changes the state of PRKAR1A, PRKAR1B [PMID 1677768, 2001286, 2114169, 3104109, 6328915, 7589461 and 26 more]; PRKAR2A, PRKAR2B [PMID 1677768, 2001286, 2114169, 3104109, 6328915, 7589461 and 23 more].
- ATP is consumed under control of ADCY2 [PMID 7814360, 12834807, 14734786]; GNAS.
- ATP is used to produce 3',5'-cyclic AMP [PMID 6285339, 7814360, 12724328, 12834807, 14734786, 15521361]; diphosphate(4-).
- ADCY2 controls production of 3',5'-cyclic AMP [PMID 7814360, 12834807, 14734786]; diphosphate(4-).
- GNAS controls production of 3',5'-cyclic AMP [PMID 11895442, 12724320, 15598656]; diphosphate(4-).
- Each of PPP1CA, PRKACB controls production of phosphate(3-).
- Each of HTR4, HTR6, HTR7 controls transport of the chemical serotonin.
- PRKACB controls transport of the chemical 3',5'-cyclic AMP.
- Found in complexes with one another: GNAS, GNB1, GNGT1 [PMID 9739091, 15782186, 25733868].

Genes (13): ADCY2, GNAS, GNB1, GNGT1, HTR4, HTR6, HTR7, PPP1CA, PRKACB, PRKAR1A, PRKAR1B, PRKAR2A, PRKAR2B
Small molecules (5): 3',5'-cyclic AMP; ATP; diphosphate(4-); phosphate(3-); serotonin

Pathway: Excitatory Neural Signalling Through 5-HTR 6 and Serotonin